EC 2.5.1.48: cystathionine gamma-synthase (BRENDA) (part 2 of 2)
Reaction: O4-succinyl-L-homoserine + L-cysteine = L-cystathionine + succinate

Kim, J.; Lee, M.; Chalam, R.; Martin, M.N.; Leustek, T.; Boerjan, W. Constitutive overexpression of cystathionine gamma-synthase in Arabidopsis leads to accumulation of soluble methionine and S-methylmethionine (2002), Plant Physiol., 128, 95-107.
Organisms: Arabidopsis thaliana
Protein: CGS1 (P55217)
Natural substrates and products: O-succinyl-L-homoserine + L-cysteine -> L-cystathionine + succinate (constitutive overexpression of the enzyme in Arabidopsis leads to accumulation of soluble methionine and S-methylmethionine)
Cloning: transgenic plants overexpressing the enzyme under the control of the cauliflower mosaic virus 35S promoter show increased soluble Met and its metabolite S-methyl-Met

Hacham, Y.; Avraham, T.; Amir, R. The N-terminal region of Arabidopsis cystathionine gamma-synthase plays an important regulatory role in methionine metabolism (2002), Plant Physiol., 128, 454-462.
Organisms: Arabidopsis thaliana
Natural substrates and products: O-succinyl-L-homoserine + L-cysteine -> L-cystathionine + succinate (key enzyme of Met biosynthesis)
Variants: overexpression of full-length enzyme and its truncated version that lacks the N-terminal region in transgenic Nicotiana tobacum plants. Transgenic plants expressing both types of enzyme have a significant higher level of Met and S-methyl-Met content in their proteins. Plants expressing full-length enzyme show the same phenotype and developmental pattern as wild-type plants, those expressing the truncated length enzyme show a severely abnormal phenotype
Cloning: overexpression of full-length enzyme and its truncated version that lacks the N-terminal region in transgenic Nicotiana tabacum plants. Transgenic plants expressing both types of enzyme have a significant higher level of Met and S-methyl-Met content in their proteins. Plants expressing full-length enzyme show the same phenotype and developmental pattern as wild-type plants, those expressing the truncated length enzyme show a severely abnormal phenotype. The N-terminal region plays a role in protecting plants from a high level of Met catabolic products such as ethylene

Steegborn, C.; Messerschmidt, A.; Laber, B.; Streber, W.; Huber, R.; Clausen, T. The crystal structure of cystathionine gamma-synthase from Nicotiana tabacum reveals its substrate and reaction specificity (1999), J. Mol. Biol., 290, 983-996.
Organisms: Nicotiana tabacum
Substrates and products: O-succinyl-L-homoserine + L-cysteine -> L-cystathionine + succinate
Crystal structure: crystals grown by sitting drop vapour diffusion against a reservoir containing 100 mM MES-NaOH

Kreft, O.; Hoefgen, R.; Hesse, H. Functional analysis of cystathionine gamma-synthase in genetically engineered potato plants (2003), Plant Physiol., 131, 1843-1854.
Organisms: Solanum tuberosum
Protein: CgS2 (Q9MT29)
Natural substrates and products: O-succinyl-L-homoserine + L-cysteine -> L-cystathionine + succinate (the enzyme catalyzes a near-equilibrium reaction and does not display features of a pathway-regulating enzyme)
Source tissue: leaf

Aitken, S.M.; Kim, D.H.; Kirsch, J.F. Escherichia coli cystathionine gamma-synthase does not obey ping-pong kinetics. Novel continuous assays for the elimination and substitution reactions (2003), Biochemistry, 42, 11297-11306.
Organisms: Escherichia coli
Reaction and mechanism: O4-succinyl-L-homoserine + L-cysteine = L-cystathionine + succinate (enzyme performs an elimination or a replacement reaction, reaction mechanism, formation of an aldimine intermediate, overview)
Natural substrates and products: O-succinyl-L-homoserine + L-cysteine -> L-cystathionine + succinate (first step in bacterial transsulfuration pathway)
Substrates and products: enzyme performs an elimination or a replacement reaction; O-succinyl-L-homoserine -> succinate + pyruvate + NH3 (elimination reaction); O-succinyl-L-homoserine + L-cysteine -> L-cystathionine + succinate (replacement reaction)
Cofactors: pyridoxal 5'-phosphate (dependent on)
KM: detailed kinetics of elimination and replacement reaction, overview; 0.1 mM for L-cysteine (pH 7.8, 25°C, replacement reaction, ordered mechanism); 0.11 mM for L-cysteine (pH 7.8, 25°C, replacement reaction, modified ping-pong mechanism); 1.2 mM for O-succinyl-L-homoserine (pH 7.8, 25°C, replacement reaction, ordered mechanism); 1.3 mM for O-succinyl-L-homoserine (pH 7.8, 25°C, elimination reaction, modified ping-pong mechanism); 2.5 mM for O-succinyl-L-homoserine (pH 7.8, 25°C, replacement reaction, modified ping-pong mechanism)
kcat: 1.8 s-1 for O-succinyl-L-homoserine (pH 7.8, 25°C, elimination reaction, modified ping-pong mechanism); 117 s-1 for L-cysteine (pH 7.8, 25°C, replacement reaction, ordered mechanism); 117 s-1 for O-succinyl-L-homoserine (pH 7.8, 25°C, replacement reaction, ordered mechanism); 121 s-1 for L-cysteine (pH 7.8, 25°C, replacement reaction, modified ping-pong mechanism); 121 s-1 for O-succinyl-L-homoserine (pH 7.8, 25°C, replacement reaction, modified ping-pong mechanism)
pH optimum: 7.4 (elimination reaction); 7.8 (replacement reaction)
Temperature optimum: 25 °C (assay at)
Cloning: cloned from strain JM103, expression in strain DH10B
Names used: CGS

Van Huysen, T.; Abdel-Ghany, S.; Hale, K.L.; LeDuc, D.; Terry, N.; Pilon-Smits, E.A. Overexpression of cystathionine-gamma-synthase enhances selenium volatilization in Brassica juncea (2003), Planta, 218, 71-78.
Organisms: Arabidopsis thaliana
Natural substrates and products: the enzyme might by rate-limiting in selenium volatilization; O-succinyl-L-homoserine + L-cysteine -> L-cystathionine + succinate; O-succinyl-L-homoserine + L-selenocysteine -> selenocystathionine + succinate (first step in conversion of selenocysteine to volatile dimethylselenide)
Substrates and products: O-succinyl-L-homoserine + L-selenocysteine -> selenocystathionine + succinate
Variants: overexpression of the enzyme in Brassica juncea, 5 transgenic lines with up to 10fold increased enzyme level, enzyme expression enhances selenium volatilization in the transgenic plants compared to the wild-type plants, transgenic plants show increased tolerance against selenite and reduced selenite levels in shoots and roots, overview
Cloning: construction of transgenic Brassica juncea plants overexpressing the enzyme
Names used: CGS

Chiba, Y.; Sakurai, R.; Yoshino, M.; Ominato, K.; Ishikawa, M.; Onouchi, H.; Naito, S. S-adenosyl-L-methionine is an effector in the posttranscriptional autoregulation of the cystathionine gamma-synthase gene in Arabidopsis (2003), Proc. Natl. Acad. Sci. USA, 100, 10225-10230.
Organisms: Arabidopsis thaliana
Protein: CGS1 (P55217)
Natural substrates and products: S-adenosyl-L-methionine is an effector in the posttranscriptional autoregulation of the CGS1 gene; O-succinyl-L-homoserine + L-cysteine -> L-cystathionine + succinate (enzyme catalyzes the first step in methionine biosynthesis, overview)
Substrates and products: O-succinyl-L-homoserine + L-cysteine -> L-cystathionine + succinate
Cloning: gene CGS1, primer extension studies, wheat germ in vitro translation in presence of S-adenosyl-L-methionine results in a 5'-truncated enzyme
Names used: CGS1

Avraham, T.; Amir, R. The expression level of threonine synthase and cystathionine-gamma-synthase is influenced by the level of both threonine and methionine in Arabidopsis plants (2005), Transgenic Res., 14, 299-311.
Organisms: Arabidopsis thaliana
Substrates and products: O-succinyl-L-homoserine + L-cysteine -> L-cystathionine + succinate
Activators (+): L-threonine (2 mM, increases the expression level of CGS)
Inhibitors (-): L-methionine (2 mM, decreases the expression level of CGS)
Names used: CGS

Ziegler, K.; Noble, S.M.; Mutumanje, E.; Bishop, B.; Huddler, D.P.; Born, T.L. Identification of catalytic cysteine, histidine, and lysine residues in Escherichia coli homoserine transsuccinylase (2007), Biochemistry, 46, 2674-2683.
Organisms: Escherichia coli
Substrates and products: O-acetyl-L-homoserine + L-cysteine -> L-cystathionine + acetate; O-succinyl-L-homoserine + L-cysteine -> L-cystathionine + succinate
Names used: homoserine transsuccinylase; HTS

Goudarzi, M.; Born, T.L. Purification and characterization of Thermotoga maritima homoserine transsuccinylase indicates it is a transacetylase (2006), Extremophiles, 10, 469-478.
Organisms: Escherichia coli
Substrates and products: O-acetyl-L-homoserine + L-cysteine -> L-cystathionine + acetate; O-succinyl-L-homoserine + L-cysteine -> L-cystathionine + succinate
Cofactors: pyridoxal 5'-phosphate (dependent)

Avraham, T.; Badani, H.; Galili, S.; Amir, R. Enhanced levels of methionine and cysteine in transgenic alfalfa (Medicago sativa L.) plants over-expressing the Arabidopsis cystathionine gamma-synthase gene (2005), Plant Biotechnol. J., 3, 71-79.
Organisms: Arabidopsis thaliana
Substrates and products: O-succinyl-L-homoserine + CH3SH -> L-methionine + succinate; O-succinyl-L-homoserine + L-cysteine -> L-cystathionine + succinate
Source tissue: leaf
Cloning: expressed in Medicago sativa
Names used: AtCGS

Hacham, Y.; Schuster, G.; Amir, R. An in vivo internal deletion in the N-terminus region of Arabidopsis cystathionine gamma-synthase results in CGS expression that is insensitive to methionine (2006), Plant J., 45, 955-967.
Organisms: Arabidopsis thaliana
Substrates and products: O-succinyl-L-homoserine + L-cysteine -> L-cystathionine + succinate
Source tissue: flower; leaf; root; stem
Molecular weight: 56000 Da (SDS-PAGE)
Cloning: expressed in Nicotiana tabacum
Names used: CGS

Katz, Y.S.; Galili, G.; Amir, R. Regulatory role of cystathionine-gamma-synthase and de novo synthesis of methionine in ethylene production during tomato fruit ripening (2006), Plant Mol. Biol., 61, 255-268.
Organisms: Solanum lycopersicum
Substrates and products: O-succinyl-L-homoserine + L-cysteine -> L-cystathionine + succinate
Source tissue: fruit; leaf
Names used: CGS

Kong, Y.; Wu, D.; Bai, H.; Han, C.; Chen, J.; Chen, L.; Hu, L.; Jiang, H.; Shen, X. Enzymatic characterization and inhibitor discovery of a new cystathionine gamma-synthase from Helicobacter pylori (2008), J. Biochem., 143, 59-68.
Organisms: Helicobacter pylori, Helicobacter pylori SS
Protein: metB (Q1M0P5) [Helicobacter pylori, Helicobacter pylori SS]
Substrates and products: O-succinyl-L-homoserine + H2O -> succinate + 2-oxobutyrate + NH3 [Helicobacter pylori, Helicobacter pylori SS]
Inhibitors (-): (1S,3aS,4R,6aR)-1,4-bis(1,3-benzodioxol-5-yl)hexahydropentalen-3a(1H)-ol (i.e. paulownin, NPLC604, noncompetitive, significant activity in the inhibition of Helicobacter pylori strain SS1 growth with MIC of 15 mg/ml) [Helicobacter pylori]; (1S,3aS,4S,6aS)-1,4-di(3,4,5-trimethoxy)-phenyloctahydropentalene (i.e. yangambin, NPLC605, noncompetitive, significant activity in the inhibition of Helicobacter pylori strain SS1 growth with MIC of 10 mg/ml) [Helicobacter pylori]; 2,2-dimethyl-3,4-dihydro-2H-benzo[g]chromene-5,10-dione (i.e. alpha-lapachone, NPLC518, noncompetitive, significant activity in the inhibition of Helicobacter pylori strain SS1 growth with MIC of 2.6 mg/ml) [Helicobacter pylori]; 6-hydroxy-2,2-dimethyl-3,4-dihydro-2H-benzo[g]chromene-5,10-dione (i.e. 9-hydroxy-alpha-lapachone, NPLC519, noncompetitive, significant activity in the inhibition of Helicobacter pylori strain SS1 growth with MIC of 2.5 mg/ml) [Helicobacter pylori]
Ki: 0.016 mM for 6-hydroxy-2,2-dimethyl-3,4-dihydro-2H-benzo[g]chromene-5,10-dione (25°C, pH 9.0) [Helicobacter pylori]; 0.019 mM for 2,2-dimethyl-3,4-dihydro-2H-benzo[g]chromene-5,10-dione (25°C, pH 9.0) [Helicobacter pylori]; 0.031 mM for (1S,3aS,4S,6aS)-1,4-di(3,4,5-trimethoxy)-phenyloctahydropentalene (25°C, pH 9.0) [Helicobacter pylori]; 0.06 mM for (1S,3aS,4R,6aR)-1,4-bis(1,3-benzodioxol-5-yl)hexahydropentalen-3a(1H)-ol (25°C, pH 9.0) [Helicobacter pylori]
IC50: 0.009 mM for 6-hydroxy-2,2-dimethyl-3,4-dihydro-2H-benzo[g]chromene-5,10-dione (25°C, pH 9.0) [Helicobacter pylori]; 0.011 mM for 2,2-dimethyl-3,4-dihydro-2H-benzo[g]chromene-5,10-dione (25°C, pH 9.0) [Helicobacter pylori]; 0.019 mM for (1S,3aS,4R,6aR)-1,4-bis(1,3-benzodioxol-5-yl)hexahydropentalen-3a(1H)-ol (25°C, pH 9.0) [Helicobacter pylori]; 0.027 mM for (1S,3aS,4S,6aS)-1,4-di(3,4,5-trimethoxy)-phenyloctahydropentalene (25°C, pH 9.0) [Helicobacter pylori]
KM: 3.02 mM for O-succinyl-L-homoserine (25°C, pH 9.0) [Helicobacter pylori]
kcat: 0.297 s-1 for O-succinyl-L-homoserine (25°C, pH 9.0) [Helicobacter pylori]
Specific activity: 0.403 µmol/min/mg (25°C, pH 9.0) [Helicobacter pylori]
pH optimum: 7.5 [Helicobacter pylori]
Temperature optimum: 45 °C [Helicobacter pylori]
Cloning: expression in Escherichia coli [Helicobacter pylori]
Purification: recombinant protein [Helicobacter pylori]

Hacham, Y.; Matityahu, I.; Schuster, G.; Amir, R. Overexpression of mutated forms of aspartate kinase and cystathionine gamma-synthase in tobacco leaves resulted in the high accumulation of methionine and threonine (2008), Plant J., 54, 260-271.
Organisms: Arabidopsis thaliana
Variants: co-expression of Arabidopsis thaliana cystathionine gamma-synthase and bacterial feedback-insensitive aspartate kinase in tobacco. Plants co-expressing both enzymes have significantly higher methionine and threonine levels compared with the levels found in wild-type plants, but the methionine level does not increase beyond that found in plants expressing cystathionine gamma-synthase alone. Plants expressing bacterial feedback-insensitive aspartate kinase and one of two mutated forms of cystathionine gamma-synthase in which the domains responsible for the feedback regulation have been deleted, show significantly higher methionine contents and its metabolites levels accumulate in the newly produced plants. The levels of threonine are also significantly higher than in the wild-type plants. The transcript level of the two mutated forms of cystathionine gamma-synthase significantly increases when there is a high content of threonine in the plants, suggesting that threonine modulates, probably indirectly, the transcript level of cystathionine gamma-synthase
Cloning: co-expression of Arabidopsis thaliana cystathionine gamma-synthase and bacterial feedback-insensitive aspartate kinase in tobacco

Loizeau, K.; Gambonnet, B.; Zhang, G.F.; Curien, G.; Jabrin, S.; Van Der Straeten, D.; Lambert, W.E.; Rebeille, F.; Ravanel, S. Regulation of one-carbon metabolism in Arabidopsis: the N-terminal regulatory domain of cystathionine gamma-synthase is cleaved in response to folate starvation (2007), Plant Physiol., 145, 491-503.
Organisms: Arabidopsis thaliana
Post-translational modification: proteolytic modification (during an initial period of folate starvation, S-adenosyl-Met and Met pools decline, but are further restored to typical levels. Re-establishment of Met and S-adenosyl-Met homeostasis is concomitant with the removal of 92 amino acids at the N terminus of cystathionine gamma-synthase. Processing is specifically associated with perturbation of the folates pool and involves chloroplastic serine-type proteases)

Farsi, A.; Lodha, P.H.; Skanes, J.E.; Los, H.; Kalidindi, N.; Aitken, S.M. Interconversion of a pair of active-site residues in Escherichia coli cystathionine gamma-synthase, E. coli cystathionine beta-lyase, and Saccharomyces cerevisiae cystathionine gamma-lyase and development of tools for the investigation of their mechanisms (2009), Biochem. Cell Biol., 87, 445-457.
Organisms: Escherichia coli
Substrates and products: L-cystathionine + acetate <=> O-acetyl-L-homoserine + L-cysteine; O-acetyl-L-homoserine + L-cysteine <=> L-cystathionine + acetate (gamma-replacement); O-succinyl-L-homoserine + H2O -> succinate + 2-oxobutyrate + NH3 (gamma-elimination)
KM: 0.11 mM for L-cystathionine (wild-type, 25°C, pH 7.8); 0.26 mM for L-cystathionine (mutant E325Y 25°C, pH 7.8); 1.3 mM for O-succinyl-L-homoserine (wild-type, gamma-elimination, 25°C, pH 7.8); 1.5 mM for O-succinyl-L-homoserine (mutant D45F/E325Y, gamma-elimination, 25°C, pH 7.8); 1.7 mM for O-succinyl-L-homoserine (mutant E325Y, gamma-elimination, 25°C, pH 7.8); 2 mM for O-succinyl-L-homoserine (mutant D45F, gamma-elimination, 25°C, pH 7.8); 2.1 mM for O-succinyl-L-homoserine (mutant E325Y, gamma-replacement, 25°C, pH 7.8); 2.4 mM for L-cystathionine (mutant D45F, 25°C, pH 7.8); 2.5 mM for O-succinyl-L-homoserine (wild-type, gamma-replacement, 25°C, pH 7.8); 5.4 mM for O-succinyl-L-homoserine (mutant D45F, gamma-replacement, 25°C, pH 7.8)
kcat: 1.23 s-1 for O-succinyl-L-homoserine (mutant D45F/E325Y, gamma-elimination, 25°C, pH 7.8); 1.39 s-1 for O-succinyl-L-homoserine (mutant E325Y, gamma-elimination, 25°C, pH 7.8); 1.4 s-1 for O-succinyl-L-homoserine (mutant D45F, gamma-elimination, 25°C, pH 7.8); 1.8 s-1 for O-succinyl-L-homoserine (wild-type, gamma-elimination, 25°C, pH 7.8); 5.6 s-1 for L-cystathionine (mutant D45F, 25°C, pH 7.8); 11.1 s-1 for L-cystathionine (mutant E325Y 25°C, pH 7.8); 121 s-1 for L-cystathionine (wild-type, 25°C, pH 7.8)
kcat/KM: 0.69 mM-1 s-1 for O-succinyl-L-homoserine (mutant D45F, gamma-elimination, 25°C, pH 7.8); 0.8 mM-1 s-1 for O-succinyl-L-homoserine (mutant D45F/E325Y, gamma-elimination, 25°C, pH 7.8); 0.8 mM-1 s-1 for O-succinyl-L-homoserine (mutant E325Y, gamma-elimination, 25°C, pH 7.8); 1.35 mM-1 s-1 for O-succinyl-L-homoserine (wild-type, gamma-elimination, 25°C, pH 7.8); 2 mM-1 s-1 for L-cystathionine (mutant D45F, 25°C, pH 7.8); 3 mM-1 s-1 for O-succinyl-L-homoserine (mutant D45F, gamma-replacement, 25°C, pH 7.8); 7 mM-1 s-1 for O-succinyl-L-homoserine (mutant E325Y, gamma-replacement, 25°C, pH 7.8); 41 mM-1 s-1 for L-cystathionine (mutant E325Y 25°C, pH 7.8); 49 mM-1 s-1 for O-succinyl-L-homoserine (wild-type, gamma-replacement, 25°C, pH 7.8); 1060 mM-1 s-1 for L-cystathionine (wild-type, 25°C, pH 7.8)
Variants: D45F (reduction in catalytic effciency, without change in reaction specificity); D45F/E325Y (reduction in catalytic effciency, without change in reaction specificity); E325Y (reduction in catalytic effciency, without change in reaction specificity)

Saha, B.; Mukherjee, S.; Das, A.K. Molecular characterization of Mycobacterium tuberculosis cystathionine gamma synthase--apo- and holoforms (2009), Int. J. Biol. Macromol., 44, 385-392.
Organisms: Mycobacterium tuberculosis
Substrates and products: O-succinyl-L-homoserine + H2O -> succinate + 2-oxobutyrate + NH3 (gamma-elimination)
Cofactors: pyridoxal 5'-phosphate (one molecule is attached to one subunit of the protein, apoenzyme is completely inactive. Unfolding by guanidinium/HCl inactivates the enzyme due to loss of ketoenamine tautomer. Though pyridoxal 5'-phosphate induces difference in secondary structure content, it is unable to provide stabilizing effect during the overall secondary structure unfolding process. It induces tertiary structure stability of the protein thereby counteracting the deleterious effect of denaturant)
KM: 0.32 mM for O-succinyl-L-homoserine (pH 7.5, 30°C)
Subunits: tetramer (4 * 41000, SDS-PAGE)
Molecular weight: 41000 Da (4 * 41000, SDS-PAGE); 160000 Da (gel filtration, both apo- and holoenzyme)
Crystal structure: in silico modeling and pyridoxal 5'-phosphate cofactor docking study
Renaturation: unfolding by guanidinium/HCl inactivates the enzyme due to loss of ketoenamine tautomer. Though pyridoxal 5'-phosphate induces difference in secondary structure content, it is unable to provide stabilizing effect during the overall secondary structure unfolding process. It induces tertiary structure stability of the protein thereby counteracting the deleterious effect of denaturant

Clifton, M.C.; Abendroth, J.; Edwards, T.E.; Leibly, D.J.; Gillespie, A.K.; Ferrell, M.; Dieterich, S.H.; Exley, I.; Staker, B.L.; Myler, P.J.; Van Voorhis, W.C.; Stewart, L.J. Structure of the cystathionine gamma-synthase MetB from Mycobacterium ulcerans (2011), Acta Crystallogr. Sect. F, 67, 1154-1158.
Organisms: Mycobacterium ulcerans, Mycobacterium ulcerans Agy99
Protein: metB (A0PKT3) [Mycobacterium ulcerans, Mycobacterium ulcerans Agy99]
Cofactors: pyridoxal 5'-phosphate [Mycobacterium ulcerans]
Crystal structure: to 1.9 A resolution. Cofactor pyridoxal 5'-phosphate binds tightly to Lys208 with a covalent-bond length ranging between 1.3 and 1.4 A. The cofactor is stabilized by a series of hydrogen bonds from Gly86, Met87, Asn158, Asp183 and Ser205 from one monomer and Tyr56 and Arg58 from the second monomer [Mycobacterium ulcerans]
Cloning: expression in Escherichia coli [Mycobacterium ulcerans]
Names used: CGS [Mycobacterium ulcerans]; MetB [Mycobacterium ulcerans]

Ngo, H.P.; Kim, J.K.; Kim, S.H.; Pham, T.V.; Tran, T.H.; Nguyen, D.D.; Kim, J.G.; Chung, S.; Ahn, Y.J.; Kang, L.W. Expression, crystallization and preliminary X-ray crystallographic analysis of cystathionine gamma-synthase (XometB) from Xanthomonas oryzae pv. oryzae (2012), Acta Crystallogr. Sect. F, 68, 1515-1517.
Organisms: Xanthomonas oryzae
Crystal structure: to 2.4 A resolution, tetragonal space group I41
Cloning: expression in Escherichia coli

Jaworski, A.F.; Lodha, P.H.; Manders, A.L.; Aitken, S.M. Exploration of the active site of Escherichia coli cystathionine gamma-synthase (2012), Protein Sci., 21, 1662-1671.
Organisms: Escherichia coli
Substrates and products: O-succinyl-L-homoserine + L-cysteine -> L-cystathionine + succinate
KM: 0.12 mM for L-cysteine (mutant R49A, pH 7.8, 25°C); 0.15 mM for L-cysteine (mutant Y101F, pH 7.8, 25°C); 0.17 mM for L-cysteine (mutant E325A, pH 7.8, 25°C); 0.2 mM for L-cysteine (mutant S326A, pH 7.8, 25°C); 0.22 mM for L-cysteine (mutant R361K, pH 7.8, 25°C); 0.22 mM for L-cysteine (mutant R48K, pH 7.8, 25°C); 0.24 mM for L-cysteine (wild-type, pH 7.8, 25°C); 0.29 mM for L-cysteine (mutant E325Q, pH 7.8, 25°C); 0.3 mM for L-cysteine (mutant N227A, pH 7.8, 25°C); 0.36 mM for L-cysteine (mutant R49K, pH 7.8, 25°C); 0.6 mM for L-cysteine (mutant Y46F, pH 7.8, 25°C); 0.65 mM for L-cysteine (mutant R106K, pH 7.8, 25°C); 0.7 mM for O-succinyl-L-homoserine (mutant E325A, pH 7.8, 25°C); 0.8 mM for L-cysteine (mutant D45A, pH 7.8, 25°C); 0.9 mM for L-cysteine (mutant D45N, pH 7.8, 25°C); 1.1 mM for O-succinyl-L-homoserine (mutant E325Q, pH 7.8, 25°C); 1.8 mM for O-succinyl-L-homoserine (mutant R48K, pH 7.8, 25°C); 1.9 mM for O-succinyl-L-homoserine (mutant Y101F, pH 7.8, 25°C); 3 mM for L-cysteine (mutant R106A, pH 7.8, 25°C); 4.4 mM for O-succinyl-L-homoserine (wild-type, pH 7.8, 25°C); 8 mM for O-succinyl-L-homoserine (mutant N227A, pH 7.8, 25°C); 8 mM for O-succinyl-L-homoserine (mutant R49K, pH 7.8, 25°C); 11 mM for O-succinyl-L-homoserine (mutant R106A, pH 7.8, 25°C); 19 mM for O-succinyl-L-homoserine (mutant D45A, pH 7.8, 25°C); 21 mM for O-succinyl-L-homoserine (mutant S326A, pH 7.8, 25°C); 39 mM for O-succinyl-L-homoserine (mutant D45N, pH 7.8, 25°C); 39 mM for O-succinyl-L-homoserine (mutant R106K, pH 7.8, 25°C); 90 mM for O-succinyl-L-homoserine (mutant Y46F, pH 7.8, 25°C)
kcat: 0.15 s-1 for O-succinyl-L-homoserine (mutant R48K, pH 7.8, 25°C); 0.31 s-1 for O-succinyl-L-homoserine (mutant S326A, pH 7.8, 25°C); 0.5 s-1 for O-succinyl-L-homoserine (mutant R361K, pH 7.8, 25°C); 1.4 s-1 for O-succinyl-L-homoserine (mutant R106A, pH 7.8, 25°C); 5.3 s-1 for O-succinyl-L-homoserine (mutant R106K, pH 7.8, 25°C); 5.6 s-1 for O-succinyl-L-homoserine (mutant R49A, pH 7.8, 25°C); 6 s-1 for O-succinyl-L-homoserine (mutant Y46F, pH 7.8, 25°C); 9.6 s-1 for O-succinyl-L-homoserine (mutant Y101F, pH 7.8, 25°C); 33 s-1 for O-succinyl-L-homoserine (mutant N227A, pH 7.8, 25°C); 57 s-1 for O-succinyl-L-homoserine (mutant E325Q, pH 7.8, 25°C); 59 s-1 for O-succinyl-L-homoserine (mutant E325A, pH 7.8, 25°C); 79 s-1 for O-succinyl-L-homoserine (mutant D45A, pH 7.8, 25°C); 100 s-1 for O-succinyl-L-homoserine (mutant D45N, pH 7.8, 25°C); 112 s-1 for O-succinyl-L-homoserine (wild-type, pH 7.8, 25°C); 130 s-1 for O-succinyl-L-homoserine (mutant R49K, pH 7.8, 25°C)
kcat/KM: 0.002 mM-1 s-1 for O-succinyl-L-homoserine (mutant R48K, pH 7.8, 25°C); 0.005 mM-1 s-1 for O-succinyl-L-homoserine (mutant R361K, pH 7.8, 25°C); 0.015 mM-1 s-1 for O-succinyl-L-homoserine (mutant S326A, pH 7.8, 25°C); 0.071 mM-1 s-1 for O-succinyl-L-homoserine (mutant Y46F, pH 7.8, 25°C); 0.12 mM-1 s-1 for O-succinyl-L-homoserine (mutant R106A, pH 7.8, 25°C); 0.14 mM-1 s-1 for O-succinyl-L-homoserine (mutant R106K, pH 7.8, 25°C); 0.41 mM-1 s-1 for L-cysteine (mutant R106A, pH 7.8, 25°C); 0.68 mM-1 s-1 for L-cysteine (mutant R48K, pH 7.8, 25°C); 1.6 mM-1 s-1 for L-cysteine (mutant S326A, pH 7.8, 25°C); 2.3 mM-1 s-1 for L-cysteine (mutant R361K, pH 7.8, 25°C); 3.1 mM-1 s-1 for O-succinyl-L-homoserine (mutant R49A, pH 7.8, 25°C); 4.2 mM-1 s-1 for O-succinyl-L-homoserine (mutant N227A, pH 7.8, 25°C); 5.1 mM-1 s-1 for O-succinyl-L-homoserine (mutant Y101F, pH 7.8, 25°C); 8.2 mM-1 s-1 for L-cysteine (mutant R106K, pH 7.8, 25°C); 11.3 mM-1 s-1 for L-cysteine (mutant Y46F, pH 7.8, 25°C); 16 mM-1 s-1 for O-succinyl-L-homoserine (mutant R49K, pH 7.8, 25°C); 25 mM-1 s-1 for O-succinyl-L-homoserine (wild-type, pH 7.8, 25°C); 26 mM-1 s-1 for O-succinyl-L-homoserine (mutant D45N, pH 7.8, 25°C); 42 mM-1 s-1 for O-succinyl-L-homoserine (mutant D45A, pH 7.8, 25°C); 50 mM-1 s-1 for O-succinyl-L-homoserine (mutant E325Q, pH 7.8, 25°C); 50 mM-1 s-1 for L-cysteine (mutant R49A, pH 7.8, 25°C); 64 mM-1 s-1 for L-cysteine (mutant Y101F, pH 7.8, 25°C); 90 mM-1 s-1 for O-succinyl-L-homoserine (mutant E325A, pH 7.8, 25°C); 99 mM-1 s-1 for L-cysteine (mutant D45A, pH 7.8, 25°C); 110 mM-1 s-1 for L-cysteine (mutant N227A, pH 7.8, 25°C); 113 mM-1 s-1 for L-cysteine (mutant D45N, pH 7.8, 25°C); 200 mM-1 s-1 for L-cysteine (mutant E325Q, pH 7.8, 25°C); 350 mM-1 s-1 for L-cysteine (mutant E325A, pH 7.8, 25°C); 360 mM-1 s-1 for L-cysteine (mutant R49K, pH 7.8, 25°C); 470 mM-1 s-1 for L-cysteine (wild-type, pH 7.8, 25°C)
Variants: D45A (decrease in kcat and increase in Km value of succinyl-L-homoserine substrate); D45N (decrease in kcat and increase in Km value of succinyl-L-homoserine substrate); E325A (decrease in kcat and increase in Km values of substrates); E325Q (kinetic values similar to wild-type); N227A (decrease in kcat value of succinyl-L-homoserine substrate); R106A (the Arg residues at positions 48, 106 and 361 tether the distal and alpha-carboxylate moieties, respectively, of the succinyl-L-homoserine substrate); R106K (the Arg residues at positions 48, 106 and 361 tether the distal and alpha-carboxylate moieties, respectively, of the succinyl-L-homoserine substrate); R361A (almost complete loss of activity); R361K (the Arg residues at positions 48, 106 and 361 tether the distal and alpha-carboxylate moieties, respectively, of the succinyl-L-homoserine substrate); R48A (almost complete loss of activity); R48K (the Arg residues at positions 48, 106 and 361 tether the distal and alpha-carboxylate moieties, respectively, of the succinyl-L-homoserine substrate); R49A (decrease in kcat value); R49K (3fold increase in Km value for both succinyl-L-homoserine and L-cysteine); S326A (decrease in kcat and increase in Km value of succinyl-L-homoserine substrate); Y101F (decrease in kcat value); Y46F (large decrease in kcat and increase in Km value of succinyl-L-homoserine substrate)

Morneau, D.J.; Jaworski, A.F.; Aitken, S.M. Identification of cystathionine gamma-synthase and threonine synthase from Cicer arietinum and Lens culinaris (2013), Biochem. Cell Biol., 91, 95-101.
Organisms: Cicer arietinum, Lens culinaris
Protein: L0EK12 [Cicer arietinum]; L0EKR2 [Lens culinaris]
Function: metabolism (in plants, cystathionine gamma-synthase and threonine synthase compete for the branch-point metabolite O-phospho-L-homoserine) [Cicer arietinum, Lens culinaris]
Cloning: gene cgs, DNA and amino acid sequence determination and analysis, sequence comparison [Cicer arietinum, Lens culinaris]
Names used: CGS [Cicer arietinum, Lens culinaris]

Sato, D.; Shiba, T.; Mizuno, S.; Kawamura, A.; Hanada, S.; Yamada, T.; Shinozaki, M.; Yanagitani, M.; Tamura, T.; Inagaki, K.; Harada, S. The hyperthermophilic cystathionine gamma-synthase from the aerobic crenarchaeon Sulfolobus tokodaii expression, purification, crystallization and structural insights (2017), Acta Crystallogr. Sect. F, 73, 152-158 .
Organisms: Sulfurisphaera tokodaii, Sulfurisphaera tokodaii 7
Natural substrates and products: O4-succinyl-L-homoserine + L-cysteine -> L-cystathionine + succinate [Sulfurisphaera tokodaii, Sulfurisphaera tokodaii 7]
Cofactors: pyridoxal 5'-phosphate (dependent on) [Sulfurisphaera tokodaii]
Specific activity: 0.4 µmol/min/mg (pH 6.8, 80°C) [Sulfurisphaera tokodaii]; 1 µmol/min/mg (pH 7.4, 70°C) [Sulfurisphaera tokodaii]; 1.4 µmol/min/mg (pH 7.5, 80°C) [Sulfurisphaera tokodaii]; 1.7 µmol/min/mg (pH 9.1, 80°C) [Sulfurisphaera tokodaii]
Variants: F97Y (the mutant shows reduced activity compared to the wild type enzyme) [Sulfurisphaera tokodaii]; F97Y (enzymatic activity at 80°C is similar to wild-type at acidic to neutral pH, and about 50% of wild-type at basic pH) [Sulfurisphaera tokodaii]
Subunits: homotetramer (4 * 42000, SDS-PAGE) [Sulfurisphaera tokodaii]; tetramer (4 * 42000, SDS-PAGE) [Sulfurisphaera tokodaii]
Molecular weight: 150000 Da (gel filtration) [Sulfurisphaera tokodaii]
pH optimum: 9.1 (at 80°C) [Sulfurisphaera tokodaii]
Temperature optimum: 80 °C (at pH 7.3) [Sulfurisphaera tokodaii]
Crystal structure: hanging drop vapor diffusion method, using either 100 mM acetate pH 3.6, 54% (w/v) 2-methyl-2,4-pentanediol, 200 mM magnesium chloride and 10 mM ammonium sulfate or 100 mM Tris-HCl pH 7.0, 12-18% (w/v) polyethylene glycol 3350, 200 mM sodium citrate and nickel(II) chloride hexahydrate [Sulfurisphaera tokodaii]; three crystal forms from different temperature and pH conditions, collected to 2.2, 2.9 and 2.7 A resolution for forms I, II and II', respectively. Form I crystals (space group P21, unit-cell parameters a = 58.4, b = 149.3, c = 90.2 A, beta = 108.9°) are obtained at 20°C under acidic pH conditions using 2-methyl-2,4-pentanediol. Under basic pH conditions the enzyme crystallizes in form II at 20°C(space group C2221, unit-cell parameters a = 117.7, b = 117.8, c = 251.3 A) and in form II' at 40°C (space group C2221, unit-cell parameters a = 107.5, b = 127.7, c = 251.1 A) using polyethylene glycol 3350 [Sulfurisphaera tokodaii]
Cloning: expressed in Escherichia coli Rosetta-gami (DE3) cells [Sulfurisphaera tokodaii]; expression in Escherichia coli [Sulfurisphaera tokodaii]
Purification: hydroxyapatite column chromatography and Sephacryl S-300 gel filtration [Sulfurisphaera tokodaii]; recombinant protein, purified to homogeneity by heat treatment followed by hydroxyapatite and gel filtration [Sulfurisphaera tokodaii]
Names used: CGS [Sulfurisphaera tokodaii]; cystathionine gamma-synthase [Sulfurisphaera tokodaii]